Candidate Homo sapiens genes, from OCR of the figure and alias matching: JUNB, JUND, PLEKHA8, CISH, JUN, PREB, TG, CNTN4, CNTN3, GBF1, FOSL2, CAPS, KNTC1, PLIN2, FOSL1, PNPLA2, ARF1, FOS, FOSB, ASAP1, ARF5, ARL1, ARF4, IKBKG, ARF3

Caption: Arf and Arl function in the secretory pathway and in specialized transport. A. Arf proteins have distinct localizations and functions in the ER-Golgi system. Arf1 and Arf4 localize to the early cis-Golgi and Arf3 specifically localizes to the trans Golgi network (TGN). In addition to the recruitment of coat proteins (COPI , GGA, AP1) to the Golgi, Arf1 binds to CERT and FAPP2 to mediate the transport of ceramide and glucosylceramide lipids from the cis to the trans Golgi. At the ER-Golgi intermediate compartment (ERGIC), Arf1 and its GEF GBF1 act with COPII to regulate the formation of lipid droplets (LD) and for replication of several viruses. The CAPS protein, involved in regulated secretion, is recruited to the TGN by Arf4 and Arf5. At the ER Sar1, activated by Sec12, recruits the COPII coat allowing vesicle transport to the Golgi.B. In retinal cells Arf4 binds specifically to rhodopsin in the TGN membrane and, together with FIP3, ASAP and Rab11, it facilitates the transport of rhodopsin in transport vesicles from the inner segment to the outer segment, a specialized cilium. Arl3 has been localized in the connecting cilum and RP2, an Arl3 GAP, localizes to the TGN, the basal body and the membrane adjacent to the connecting cilium.C. In primary cilia, Arl6 recruits the BBSome coat complex that facilitates the transport of membrane proteins into the cilium. Arl13 is localized to the cilium and has been implicated in intraflagellar transport.
Paper: Arf Family G Proteins and their regulators: roles in membrane transport, development and disease. Julie G. Donaldson, et al. Nat Rev Mol Cell Biol. ;12(6):362-375. PMC3245550
Pathway figure: Arf Family G Proteins and their regulators: roles in membrane transport, development and disease
